Lrrfip2 (MGI:MGI:1918518)
Organism: Mus musculus
Type: Gene Ontology causal activity model

Annotated activities:
- Lrrfip2 acts causally upstream of or within positive regulation of canonical NF-kappaB signal transduction [direct assay: PMID 19265123]
- Lrrfip2 acts causally upstream of or within MyD88-dependent toll-like receptor 4 signaling pathway [direct assay: PMID 19265123]
- Lrrfip2 acts causally upstream of or within MyD88-independent toll-like receptor signaling pathway [direct assay: PMID 19265123]
- Lrrfip2 acts causally upstream of or within positive regulation of tumor necrosis factor production [direct assay: PMID 19265123]
- Lrrfip2 has protein binding; input Flii [physical interaction: PMID 19265123]
- Lrrfip2 has protein binding; input Myd88 [physical interaction: PMID 19265123]